A biosynthetic gene cluster
Organism:  Xenorhabdus szentirmaii DSM 16338 (NCBI taxon 1427518)
Biosynthetic class: NRPS, Type III
Locus: NIBV01000002.1, positions 1892125-1899937. Evidence linking the locus to the compound: Heterologous expression [doi:10.1002/anie.202206106]; Knock-out studies [doi:10.1002/anie.202206106]
Annotation: completeness unknown, quality questionable.

References: doi:10.1002/anie.202206106, doi:10.1038/s41557-022-00923-2

This cluster makes Benzoxazolinate, benzobactin B (MIBiG BGC0003247).

Compounds
- Benzoxazolinate: C28H30N2O10, 554.5400 Da; SMILES O=C(O)C1=C2C(OC(C(N2)=O)=C)=CC=C1; bioactivity: Cytotoxicity; structure evidence: NMR [doi:10.1002/anie.202206106]
- benzobactin B: C14H14N2O7, 322.0801 Da; SMILES O=C(OCC(C(O)=O)(N)CO)C1=C2C(OC(C(N2)=O)=C)=CC=C1; structure evidence: NMR [doi:10.1002/anie.202206106]